Model for how the loss of scrib affects Hippo pathway signaling
Loss of the Drosophila cell polarity regulator Scribbled promotes epithelial tissue overgrowth and cooperation with oncogenic Ras-Raf through impaired Hippo pathway signaling. Karen Doggett, et al. BMC Dev Biol. 2011;11:57-57. PMC3206446, F10

Model for how the loss of scrib affects Hippo pathway signaling. In an epithelial cell, the core Hippo pathway components Hpo (H), Wts (W), Sav (S) and Mats (M) inhibit the activity of Yki, which acts to regulate transcription through its DNA binding partner, Sd. Extracellular regulation of the pathway occurs through the two transmembrane proteins, Crb acting through Ex, and Ft, acting through both Ex and D. Ex can also directly bind to and inhibit Yki. Loss of scrib in the eye disc is associated with aPKC-dependent inhibition of the Hippo pathway. Although JNK signaling is activated by either the loss of scrib, or ectopic aPKC activity, JNK is not required for Hippo pathway inhibition. In the wing disc, loss of scrib is also associated with JNK activation, and although JNK signaling has been shown to be sufficient to downregulate the Hippo pathway in the wing disc [], Hippo pathway signaling remains impaired in scrib mutants even when JNK is blocked. Epistasis experiments suggest that pathway inhibition in scrib mutants occurs, at least in part, downstream or in parallel to Ex and Ft, and could impact upon either the core components (H/S/M/W) or upon Yki activity itself.

Automatic matches of the figure's words to Drosophila melanogaster gene names (unchecked): ft, crb, cr-b, aPKC, yki, sd
